Major metabolic pathways anticipated to participate in spore germination process in N
Quantitative Proteomic Analysis of Germination of Nosema bombycis Spores under Extremely Alkaline Conditions. Han Liu, et al. Front Microbiol. 2016;7:1459. PMC5030232, Figure 7

Major metabolic pathways anticipated to participate in spore germination process in N. bombycis. The proteomic data was projected to the KEGG pathway database. Significantly changed pathways involve: glycolysis (blue), pentose-phosphate (orange), purine metabolism (green), pyrimidine metabolism (purple), and metabolism in mitosome (gray). The metabolites are in black. The up-regulated enzymes are highlighted in red and down-regulated proteins in green. Red and green arrows represent significantly changed proteins (p < 0.05).

Candidate Homo sapiens genes, from OCR of the figure and alias matching: GPI, PGLS, POLD1, ADK, PGD, RPIA
